ulleungmycin A biosynthetic gene cluster from Streptomyces sp. KCB13F003 (MIBiG BGC0001814)

Organism: Streptomyces sp. KCB13F003 (NCBI taxon 2052824)
Biosynthetic class: NRPS, Type I
Locus: MF541667.1, positions 1-57737
Annotation: completeness unknown, quality questionable.

Compounds
ulleungmycin A: C38H58ClN9O8, 804.4097 Da; SMILES CC[C@@H](C)[C@H]1C(=O)N[C@H](C(=O)N[C@@H](C(=O)N[C@H](C(=O)N[C@@H](C(=O)N[C@@H](C(=O)N1)CCC(C)C)C(C)C)CC2=CNC3=C2C=C(C=C3)Cl)[C@H](C(=O)N)O)CCCN; bioactivity: Antibiotic (antibacterial); structure evidence: NMR [doi:10.1021/acs.jnatprod.7b00660]; MS/MS [doi:10.1021/acs.jnatprod.7b00660]; database ids npatlas:NPA022515

Genes, in cluster order
ulm1 (ATU31811.1; 538 aa, - strand): MFS transporter. predicted role: transport
ulm2 (ATU31812.1; 197 aa, - strand): RNA-binding protein
ulm3 (ATU31813.1; 238 aa, - strand): LysR family transcriptional regulator. predicted role: regulatory
ulm4 (ATU31786.1; 138 aa, + strand): hypothetical protein
ulm5 (ATU31814.1; 206 aa, - strand): threonylcarbamoyl-AMP synthase
ulm6 (ATU31787.1; 183 aa, + strand): ABC transporter. predicted role: transport
ulm7 (ATU31815.1; 253 aa, - strand): thioesterase. predicted role: biosynthetic, additional; domain order Thioesterase
ulm8 (ATU31816.1; 430 aa, - strand): MFS transporter. predicted role: transport
ulm9 (ATU31788.1; 67 aa, + strand): hypothetical protein
ulm10 (ATU31789.1; 139 aa, + strand): hypothetical protein
ulm11 (ATU31817.1; 223 aa, - strand): LuxR family transcriptional regulator. predicted role: regulatory
ulm12 (ATU31818.1; 403 aa, - strand): sensor histidine kinase. predicted role: regulatory
ulm13 (ATU31790.1; 269 aa, + strand): ABC transporter ATP-binding protein. predicted role: transport
ulm14 (ATU31791.1; 916 aa, + strand): ABC transporter permease
ulm15 (ATU31792.1; 137 aa, + strand): hypothetical protein
ulm16 (ATU31793.1; 446 aa, + strand): beta-lactamase. predicted role: biosynthetic, additional
ulmA (ATU31794.1; 4709 aa, + strand): NRPS. predicted role: biosynthetic; domain order AMP-binding - PCP - Condensation_LCL - AMP-binding - PCP - Epimerization - TIGR01720 - Condensation_DCL - AMP-binding - PCP - Epimerization - TIGR01720 - Condensation_DCL - AMP-binding - PCP
ulmB (ATU31795.1; 2665 aa, + strand): NRPS. predicted role: biosynthetic; domain order Condensation_LCL - AMP-binding - PCP - Condensation_LCL - AMP-binding - PCP - Epimerization - TIGR01720
ulm19 (ATU31796.1; 69 aa, + strand): MbtH protein. predicted role: biosynthetic, additional
ulm20 (ATU31797.1; 328 aa, + strand): dioxygenase. predicted role: biosynthetic, additional; domain order TauD
ulm21 (ATU31798.1; 128 aa, + strand): SnoaL-like polyketide cyclase
ulm22 (ATU31799.1; 367 aa, + strand): branched chain amino acid aminotransferase. domain order Aminotran_4
ulm23 (ATU31800.1; 149 aa, + strand): hypothetical protein
ulm24 (ATU31801.1; 501 aa, + strand): tryptophan halogenase. predicted role: biosynthetic, additional; domains Trp_halogenase
ulm25 (ATU31802.1; 418 aa, + strand): sodium/hydrogen exchanger. predicted role: transport
ulm26 (ATU31803.1; 190 aa, + strand): flavin reductase. predicted role: biosynthetic, additional
ulm27 (ATU31804.1; 292 aa, + strand): amidinotransferase
ulm28 (ATU31805.1; 566 aa, + strand): 2-isopropylmalate synthase. predicted role: biosynthetic; domains HMGL-like
ulm29 (ATU31806.1; 266 aa, + strand): indole-3-glycerol phosphate synthase
ulm30 (ATU31821.1; 386 aa, - strand): anthranilate phosphoribosyltransferase
ulm31 (ATU31807.1; 492 aa, + strand): GntR family transcriptional regulator. predicted role: biosynthetic, additional; domain order Aminotran_1_2
ulm32 (ATU31820.1; 216 aa, - strand): aminotransferase. predicted role: biosynthetic, additional
ulm33 (ATU31819.1; 527 aa, - strand): anthranilate synthase. predicted role: biosynthetic, additional
ulm34 (ATU31808.1; 113 aa, - strand): transposase
ulm35 (ATU31809.1; 206 aa, - strand): transposase. predicted role: other
ulm36 (ATU31810.1; 453 aa, + strand): phospho-2-dehydro-3-deoxyheptonate aldolase

Assembly line
Modules named Unk have no recorded position, so they may be out of order or listed twice.
Module Unk01 on ulmA (NRPS type1): adenylation selecting 6-chlorotryptophan [Structure-based inference [PMID 29083895]]. inactive
Module Unk02 on ulmA (NRPS type1): adenylation selecting valine [Structure-based inference; Sequence-based prediction]. inactive
Module Unk03 on ulmA (NRPS type1): adenylation selecting leucine, homoleucine [Structure-based inference; Sequence-based prediction]. inactive
Module Unk04 on ulmA (NRPS type1): adenylation selecting allo-isoleucine [Structure-based inference [PMID 29083895]]. inactive
Module Unk05 on ulmB (NRPS type1): adenylation selecting ornithine [Structure-based inference [PMID 29083895]]. inactive
Module Unk06 on ulmB (NRPS type1): adenylation selecting asparagine [Structure-based inference; Sequence-based prediction]. inactive

References: PMID 29083895, doi:10.1021/acs.jnatprod.7b00660